SYNJ1, synaptojanin 1 (Macaca mulatta)
======================================

Lipid-related gene in the LIPID MAPS Proteome Database (LMP014952). Gene ID 707829.

Alternate names: synaptojanin 1;
Map Location: chromosome:3